# Cagg_3094 regulon

Organism: Chloroflexus sp. Y-400-fl
Source: RegPrecise 3
Regulator type: Transcription factor
Size: 6 genes in 1 operons
Method: comparative genomics reconstruction; positions are relative to the first gene's start codon

Regulated operons:
- Cagg_3094-COG1804-mvaB-hyuA-hyuB-chp. Sites: ATGTTGTATACGATCA at -174 (score 4.9); ATATTGTATACAATCC at -130 (score 5.5); AAATTGTATACAACTG at 6 (score 5.7). Genes: Cagg_3094 (Chy400_2440): Transcriptional regulator, GntR family; COG1804 (Chy400_2439): Predicted acyl-CoA transferases/carnitine dehydratase; mvaB (Chy400_2438): Hydroxymethylglutaryl-CoA lyase (EC 4.1.3.4); hyuA (Chy400_2437): N-methylhydantoinase A (EC 3.5.2.14); hyuB (Chy400_2436): N-methylhydantoinase B (EC 3.5.2.14); chp (Chy400_2435): N-carbamoylsarcosine amidase( EC:3.5.1.59 ).

Biological process: Creatinine utilization
Regulator family: GntR/Others
Regulator locus tag: Chy400_2440
Regulog: Cagg_3094 - Chloroflexia
